Organism: Homo sapiens

Regulation collected from pathway and interaction resources:
- ATR (Serine/threonine-protein kinase ATR) acts on [this gene product] [SPIKE; PMID 18077418]
- NANOG (Homeobox protein NANOG) represses transcription of [this gene product] [ExTRI, NTNU.Curated; PMID 22871540]
- POU5F1 (POU domain, class 5, transcription factor 1) induces transcription of [this gene product] [NTNU.Curated; PMID 22871540]
- Binding partners, no direction known: TOR1A [HINT, HPRD, IntAct, SPIKE; PMID 15767459, 23569223, 25352667, 27490483, 33961781, 17145710]

Intercellular roles and location: intracellular, transmembrane, transmembrane predicted

Target: TOR1AIP2
Identifier: Q8NFQ8
Protein name: Torsin-1A-interacting protein 2